MNXR167553: reaction in the MetaNetX namespace

Reaction: H(+) (MNXM1) + 1-(9Z-octadecenoyl)-sn-glycero-3-phosphate (MNXM734215) + L-serine (MNXM737787) = 1-(9Z-octadecenoyl)-sn-glycero-3-phospho-L-serine (MNXM32944) + H2O (WATER)
Mass and charge balanced.
Compounds:
- H(+) (MNXM1; mnx:PROTON), H, charge 1, SMILES [H+]
- 1-(9Z-octadecenoyl)-sn-glycero-3-phosphate (MNXM734215; chebi:74544), C21H39O7P, charge -2, SMILES CCCCCCCC/C=C\CCCCCCCC(=O)OC[C@@H](O)COP(=O)([O-])[O-]
- L-serine (MNXM737787; chebi:33384), C3H7NO3, charge 0, SMILES [NH3+][C@@H](CO)C(=O)[O-]
- 1-(9Z-octadecenoyl)-sn-glycero-3-phospho-L-serine (MNXM32944; chebi:74617), C24H45NO9P, charge -1, SMILES CCCCCCCC/C=C\CCCCCCCC(=O)OC[C@@H](O)COP(=O)([O-])OC[C@H]([NH3+])C(=O)[O-]
- H2O (WATER; mnx:WATER), H2O, charge 0, SMILES [H]O[H]

The same reaction in each source database:
- Rhea 38931: 1-(9Z-octadecenoyl)-sn-glycero-3-phospho-L-serine + H2O = 1-(9Z-octadecenoyl)-sn-glycero-3-phosphate + L-serine + H(+)
